Curated chemical-gene interactions, Comparative Toxicogenomics Database
Organism: Homo sapiens

The compound results in decreased activity of protein:
- CASP3 (PMID 9441900)
- CBS (PMID 19733148)
- NAT1 (PMID 14672957)
- NAT2 (PMID 15644493)

The compound results in increased activity of protein:
- CASP3 (PMID 19188863)
- PARP1 (PMID 18239155)
- SMPD1 (PMID 17498692)

The compound results in increased expression of protein:
- BNIP3 (PMID 16002567)
- CXCL8 (PMID 14572605)

The compound results in increased expression of mRNA:
- CXCL8 (PMID 14572605)
- SOD2 (PMID 9741582)

The compound results in increased glycation of protein modified form:
- ALB (PMID 12196478)

The compound results in increased metabolism of protein alternative form:
- CACNA1C (PMID 20128810)

The compound results in increased expression of:
- CXCL8 (PMID 12235371)

The compound results in increased phosphorylation of protein:
- RCAN1 (PMID 12927602)

The compound affects the localization of protein:
- RELA (PMID 14572605)

Interactions in context:
- [the compound co-treated with Glucose] results in increased glycation of ALB protein (PMID 12196478)
- pimagedine inhibits the reaction [[the compound co-treated with Glucose] results in increased glycation of ALB protein] (PMID 12196478)
- [N-(oxo-5,6-dihydrophenanthridin-2-yl)-N,N-dimethylacetamide hydrochloride results in increased susceptibility to the compound] which results in increased phosphorylation of BAD protein (PMID 18239155)
- [PARP1 protein results in decreased susceptibility to the compound] which results in decreased phosphorylation of BAD protein (PMID 18239155)
- [linsidomine co-treated with the compound] results in increased nitrosation of CACNA1C protein (PMID 17551092)
- the compound inhibits the reaction [[Potassium Chloride co-treated with CACNA1C protein alternative form] results in increased phosphorylation of CREB1 protein] (PMID 20128810)
- [the compound results in increased metabolism of CACNA1C protein alternative form] which results in decreased phosphorylation of CREB1 protein (PMID 20128810)
- demethoxycurcumin inhibits the reaction [the compound results in increased activity of CASP3 protein] (PMID 19188863)
- [Dithiothreitol co-treated with the compound] results in increased metabolism of CASP3 protein (PMID 9441900)
- CAT protein promotes the reaction [SOD2 protein results in decreased susceptibility to the compound] (PMID 15855331)
- SOD2 protein promotes the reaction [CAT protein results in decreased susceptibility to the compound] (PMID 15855331)
- 4-hydroxyphenylacetic acid inhibits the reaction [the compound results in decreased activity of CBS protein] (PMID 19733148)
- ebselen inhibits the reaction [the compound results in increased expression of CXCL8 mRNA] (PMID 14572605)
- ebselen inhibits the reaction [the compound results in increased expression of CXCL8 protein] (PMID 14572605)
- Selenocysteine inhibits the reaction [the compound results in increased expression of CXCL8 mRNA] (PMID 14572605)
- Selenocysteine inhibits the reaction [the compound results in increased expression of CXCL8 protein] (PMID 14572605)
- Selenomethionine inhibits the reaction [the compound results in increased expression of CXCL8 mRNA] (PMID 14572605)
- Selenomethionine inhibits the reaction [the compound results in increased expression of CXCL8 protein] (PMID 14572605)
- ebselen inhibits the reaction [the compound affects the localization of and affects the activity of FOS protein] (PMID 14572605)
- the compound affects the localization of and affects the activity of FOS protein (PMID 14572605)
- Selenocysteine inhibits the reaction [the compound affects the localization of and affects the activity of FOS protein] (PMID 14572605)
- Selenomethionine inhibits the reaction [the compound affects the localization of and affects the activity of FOS protein] (PMID 14572605)
- NOS2 protein affects the abundance of the compound (PMID 15694688)
- the compound results in increased nitrosation of and results in decreased activity of NOS3 protein (PMID 11509453)
- SOD1 protein inhibits the reaction [[spermine nitric oxide complex results in increased abundance of the compound] which results in increased metabolism of NOS3 protein] (PMID 12489993)
- N-(oxo-5,6-dihydrophenanthridin-2-yl)-N,N-dimethylacetamide hydrochloride inhibits the reaction [the compound results in increased activity of PARP1 protein] (PMID 18239155)
- ebselen inhibits the reaction [the compound affects the localization of and affects the activity of RELA protein] (PMID 14572605)
- Selenocysteine inhibits the reaction [the compound affects the localization of and affects the activity of RELA protein] (PMID 14572605)
- Selenomethionine inhibits the reaction [the compound affects the localization of and affects the activity of RELA protein] (PMID 14572605)
- [the compound co-treated with Bicarbonates] results in decreased activity of SOD1 protein (PMID 11451436)
- [the compound co-treated with Bicarbonates] results in increased metabolism of SOD1 protein (PMID 11451436)
- SOD1 protein inhibits the reaction [Nitric Oxide results in increased abundance of the compound] (PMID 12489993)
- Acetylcysteine inhibits the reaction [the compound results in increased expression of SOD2 mRNA] (PMID 9741582)
- Cysteine inhibits the reaction [the compound results in increased expression of SOD2 mRNA] (PMID 9741582)

Effects on cell and tissue processes:
- [N-(oxo-5,6-dihydrophenanthridin-2-yl)-N,N-dimethylacetamide hydrochloride results in increased susceptibility to the compound] which results in increased activation of protein kinase B activity, in Human Umbilical Vein Endothelial Cells (PMID 18239155)
- [PARP1 protein results in decreased susceptibility to the compound] which results in decreased activation of protein kinase B activity, in Human Umbilical Vein Endothelial Cells (PMID 18239155)
- the compound results in increased apoptotic DNA fragmentation, in Nervous System, Cell Line, Tumor (PMID 10395028)
- [linsidomine results in increased abundance of the compound] inhibits the reaction [Lipopolysaccharides results in decreased apoptotic process], in Neutrophils, Cells, Cultured (PMID 9801076)
- [linsidomine results in increased abundance of the compound] which results in increased apoptotic process, in Neutrophils, Cells, Cultured (PMID 9801076)
- the compound promotes the reaction [Nitric Oxide results in increased apoptotic process], in Megakaryocytes, Cell Line (PMID 10828028)
- the compound results in increased apoptotic process, in Cells, Cultured, Respiratory System, Epithelial Cells (PMID 17498692)
- the compound results in increased apoptotic process, in Megakaryocytes, Cell Line (PMID 10828028)
- SMPD1 protein affects the reaction [the compound results in increased apoptotic process], in Cells, Cultured, Respiratory System, Epithelial Cells (PMID 17498692)
- SMPD3 protein affects the reaction [the compound results in increased apoptotic process], in Cells, Cultured, Respiratory System, Epithelial Cells (PMID 17498692)
- the compound affects the reaction [[Oxygen deficiency co-treated with Glucose deficiency] results in increased autophagy], in Endothelial Cells, Cell Line (PMID 21392095)
- Morphine inhibits the reaction [the compound results in increased cell death], in Nervous System, Cell Line, Tumor (PMID 10395028)
- the compound results in increased cell death, in Nervous System, Cell Line, Tumor (PMID 10395028)
- FeCl tetrakis-2-(triethyleneglycolmonomethylether)pyridylporphyrin inhibits the reaction [the compound results in decreased cellular metabolic process], in Human Umbilical Vein Endothelial Cells (PMID 12477967)
- the compound results in decreased cellular metabolic process, in Human Umbilical Vein Endothelial Cells (PMID 12477967)
- N-(oxo-5,6-dihydrophenanthridin-2-yl)-N,N-dimethylacetamide hydrochloride inhibits the reaction [the compound results in increased negative regulation of cell population proliferation], in Human Umbilical Vein Endothelial Cells (PMID 18239155)
- PARP1 protein promotes the reaction [the compound results in increased negative regulation of cell population proliferation], in Human Umbilical Vein Endothelial Cells (PMID 18239155)
- the compound results in increased negative regulation of cell population proliferation, in Human Umbilical Vein Endothelial Cells (PMID 18239155)
- [[Chelating Agents binds to Copper] which results in increased negative regulation of superoxide dismutase activity] which results in increased abundance of the compound, in HeLa Cells (PMID 30911355)
- omega-N-Methylarginine inhibits the reaction [[[Chelating Agents binds to Copper] which results in increased negative regulation of superoxide dismutase activity] which results in increased abundance of the compound], in HeLa Cells (PMID 30911355)
- the compound results in increased positive regulation of cytolysis, in Human Umbilical Vein Endothelial Cells (PMID 18239155)
- N-(oxo-5,6-dihydrophenanthridin-2-yl)-N,N-dimethylacetamide hydrochloride inhibits the reaction [the compound results in increased positive regulation of NAD metabolic process], in Human Umbilical Vein Endothelial Cells (PMID 18239155)
- N-(oxo-5,6-dihydrophenanthridin-2-yl)-N,N-dimethylacetamide hydrochloride inhibits the reaction [[the compound results in increased positive regulation of NAD metabolic process] which results in decreased abundance of NAD], in Human Umbilical Vein Endothelial Cells (PMID 18239155)
- the compound results in increased positive regulation of NAD metabolic process, in Human Umbilical Vein Endothelial Cells (PMID 18239155)
- [the compound results in increased positive regulation of NAD metabolic process] which results in decreased abundance of NAD, in Human Umbilical Vein Endothelial Cells (PMID 18239155)
- DFFB protein promotes the reaction [[Hydrogen Peroxide results in increased positive regulation of reactive oxygen species biosynthetic process] which results in increased abundance of the compound], in Jurkat Cells (PMID 31401084)
- [Hydrogen Peroxide results in increased positive regulation of reactive oxygen species biosynthetic process] which results in increased abundance of the compound, in Jurkat Cells (PMID 31401084)
- [Tobacco Smoke Pollution results in increased positive regulation of reactive oxygen species biosynthetic process] which results in increased abundance of the compound, in Erythrocytes (PMID 31525342)
- [bioallethrin affects reactive nitrogen species metabolic process] which results in increased abundance of the compound, in Erythrocytes (PMID 32097678)
- [Cadmium Chloride affects reactive nitrogen species metabolic process] which results in increased abundance of the compound, in Erythrocytes (PMID 37336463)
- Carnosine inhibits the reaction [[cupric chloride results in increased reactive nitrogen species metabolic process] which results in increased abundance of the compound], in Erythrocytes (PMID 32745495)
- [cupric chloride results in increased reactive nitrogen species metabolic process] which results in increased abundance of the compound, in Erythrocytes (PMID 32745495)
- [Potassium Dichromate results in increased reactive nitrogen species metabolic process] which results in increased abundance of the compound, in Erythrocytes (PMID 29665407)
- protocatechualdehyde inhibits the reaction [[Potassium Dichromate results in increased reactive nitrogen species metabolic process] which results in increased abundance of the compound], in Erythrocytes (PMID 29665407)
- vanillin inhibits the reaction [[Cadmium Chloride affects reactive nitrogen species metabolic process] which results in increased abundance of the compound], in Erythrocytes (PMID 37336463)

Compound: Peroxynitrous Acid (MeSH D030421)
